Candidate Homo sapiens genes, from OCR of the figure and alias matching: PTPN6, LY96, TLR2

Caption: Proposed mechanisms for discriminating DAMPS from PAMPs and limiting the immune response. Several groups have recently proposed mechanisms that share a common theme involving coreceptors that pair with receptors for DAMPs and PAMPs to allow cells to distinguish between these related molecules and perhaps elicit downstream immune responses that may be specific for the ligand. For simplicity, these examples are illustrated only with inflammation as the target response, but selective signaling mechanisms may also result in varied inflammatory responses and provide specificity that may or may not include activation of adaptive immunity and tissue repair processes. (1) The CD24-Siglec pathway can distinguish DAMPs from PAMPs and can suppress DAMP signaling to prevent an unrestrained immune response and excessive collateral tissue damage.– By interacting with sialic acid-binding Ig-like lectins (Siglec-G (mouse) or Siglec-10 (human)), CD24, a glycosylphosphatidylinositol (GPI)-anchored molecule (also known as heat-stable antigen) with diverse T-cell homeostatic functions, negatively regulates the TLR- or NLR-mediated immune response to HMGB1 and heat-shock proteins but not PAMPs (LPS or poly(I:C)) perhaps by facilitating association with phosphatases, like SHP-1. (2) Others suggest that although PAMPs and DAMPs bind to some of the same receptors, interaction with different coreceptors may account for a divergence in downstream effects. (3) A mechanism for discriminating DAMPs from PAMPs has also been demonstrated for two other cell surface proteins, CD14 (which recognizes DAMPs in the absence of TLR2 and promotes both TLR2-DAMP and TLR2-PAMP responses) and myeloid differentiation protein 2 (MD2; responding to and enhancing only exogenous PAMP responses in complexes with CD14-TLR2 or CD14-TLR4), that form complexes with Toll receptors. (4) Similarly, biglycan binding and induction of a multireceptor complex with TLR2/4 and purinergic P2×4 or P2×7 receptors activates the NLRP3 inflammasome, and this complex may regulate immune cell infiltration and tissue injury in kidneys (not illustrated here).
Paper: Dangers Within: DAMP Responses to Damage and Cell Death in Kidney Disease. Diane L. Rosin, et al. J Am Soc Nephrol. 2011 Mar;22(3):416-425. PMC4493973, F2
Pathway figure: Proposed mechanisms for discriminating DAMPS from PAMPs and limiting the immune response
